EC 2.7.1.93: alkylglycerol kinase (BRENDA)
Reaction: ATP + 1-O-alkyl-sn-glycerol = ADP + 1-O-alkyl-sn-glycerol 3-phosphate
Class: Transferases > Transferring phosphorus-containing groups > Phosphotransferases with an alcohol group as acceptor
Synonyms: 1-alkylglycerol kinase (phosphorylating), alkylglycerol phosphotransferase, ATP-alkylglycerol phosphotransferase, ATP:1-alkyl-sn-glycerol phosphotransferase, kinase, 1-alkylglycerol (phosphorylating)
KEGG pathways: Ether lipid metabolism

Protein:
- Oryctolagus cuniculus [Snyder 1992]
- adult male New Zealand white rabbit; Oryctolagus cuniculus [Rock 1974]

Natural substrates and products:
- ATP + 1-alkyl-sn-glycerol -> ADP + 1-alkyl-sn-glycero-3-phosphate (involved in the biosynthesis of complex ether-linked glycerolipids); Oryctolagus cuniculus [Rock 1974]

Substrates and products:
- not: 3-alkyl-sn-glycerols; Oryctolagus cuniculus [Snyder 1992]
- not: S-alkyl-alkylglycerols, 2-hexadecylglycerol, 3-hexadecyl-sn-glycerol, 1-hexadecylethylene glycol; Oryctolagus cuniculus [Rock 1974]
- not: alkylethylene glycols, only trace activity with 1-thio-hexadecyl-2,3-propanediol; Oryctolagus cuniculus [Rock 1974, Snyder 1992]
- ATP + 1-alkyl-sn-glycerol -> ADP + 1-alkyl-sn-glycero-3-phosphate (stereoselective transfer of the terminal phosphate of ATP to position 3 of the substrate, ATP is an absolute requirement for enzymatic activity); Oryctolagus cuniculus [Rock 1974]
- ATP + 1-alkyl-sn-glycerol -> ADP + 1-alkyl-sn-glycero-3-phosphate (stereospecific for the substrates possessing an sn-1 alkyl chain; product: formation of 1-alkyl-2-lyso-sn-glycero-3-phosphate); Oryctolagus cuniculus [Snyder 1992]
- ATP + 1-O-hexadecyl-sn-glycerol -> ADP + 1-O-hexadecyl-sn-glycero-3-phosphate; Oryctolagus cuniculus [Rock 1974, Snyder 1992]
- ATP + 1-octadecyl-sn-glycerol -> ADP + 1-octadecyl-sn-glycero-3-phosphate; Oryctolagus cuniculus [Rock 1974, Snyder 1992]

Metals and ions:
- little activity with Zn2+, Ba2+, Cu2+, Ca2+, Hg2+, Sn2+, Sr2+, Ni2+, Fe2+, NaCl and KCl; Oryctolagus cuniculus [Rock 1974]
- Mg2+ (absolute requirement for a divalent metal ion, Mg2+ is most effective); Oryctolagus cuniculus [Rock 1974]
- Mn2+ (about 50% as effective as Mg2+ in activation); Oryctolagus cuniculus [Rock 1974]

Inhibitors (-):
- not inhibited by rac-1-hexadecanoylglycerol, rac-1,2-dihexadecanoylglycerol, rac-1-hexadecyl-2-hexadecanoylglycerol or 2-hexadecylglycerol; Oryctolagus cuniculus [Rock 1974]

KM:
- 1.6 mM for ATP; Oryctolagus cuniculus [Rock 1974]

Localisation:
- microsome; Oryctolagus cuniculus [Rock 1974, Snyder 1992]

Source tissue:
- harderian gland; Oryctolagus cuniculus [Snyder 1992]
- harderian gland (pink portions of); Oryctolagus cuniculus [Rock 1974]

pH optimum:
- 7.1 (0.1 M Tris-maleate buffer); Oryctolagus cuniculus [Rock 1974]
- 7.1 (no sharp pH optimum); Oryctolagus cuniculus [Rock 1974, Snyder 1992]

pH range:
- 6.1-8.1 (about 66% of maximal activity at pH 6.1 and 8.1); Oryctolagus cuniculus [Rock 1974, Snyder 1992]

Temperature optimum:
- 37 °C (assay at); Oryctolagus cuniculus [Rock 1974, Snyder 1992]

Storage:
- -20°C, whole microsomal preparation, 0.25 M sucrose, 5 mM dithiothreitol, at least 2 months, stable; Oryctolagus cuniculus [Rock 1974]
- -20°C, whole microsomal preparation, at least 2 months, stable; Oryctolagus cuniculus [Snyder 1992]

Purification:
- partial; Oryctolagus cuniculus [Rock 1974, Snyder 1992]

Application:
- nutrition (enzyme plays a very important role in nutritional experiments, both in vivo and in cell culture, where the intent is either to restore or to increase the cellular levels of ether-linked phospholipids); Oryctolagus cuniculus [Snyder 1992]

References:
[Rock 1974] Rock, C.O.; Snyder, F. Biosynthesis of 1-alkyl-sn-glycero-3-phosphate via adenosine triphosphate:1-alkyl-sn-glycerol phosphotransferase (1974), J. Biol. Chem., 249, 5382-5387.
[Snyder 1992] Snyder, F. Alkylglycerol phosphotransferase (1992), Methods Enzymol., 209, 211-215.